UDP-N-acetyl-α-D-mannosaminouronate biosynthesis

Organism: Escherichia coli K-12 MG1655
Source: EcoCyc 27.1

Identifier: PWY-7335
Pathway class: UDP-sugar Biosynthesis
Part of: superpathway of enterobacterial common antigen biosynthesis

Summary:
General Background

Lipopolysaccharides (LPS) are a major component of the outer membrane of Gram-negative bacteria. While they are protecting the membrane from certain kinds of chemical attacks, they also induce a strong response from animal immune systems. Lipopolysaccharides can be conceptually divided into three parts: lipid A, which anchors LPS into the membrane; the core oligosaccharide, which contributes to membrane stability; and the O-antigen, which is a polysaccharide that extends away from the cell surface.

The composition of the O-antigen varies among different strains, but in general it consists of repeating oligosaccharide subunits made up of three to five sugars. At least 20 different sugars are known to occur, and many of these sugars are unique dideoxyhexoses that are rarely found elsewhere in nature. The variations in sugar content of the O-antigens contribute to the wide variety of antigenic types between species and even strains of Gram-negative bacteria.

Gram-positive bacteria and Archaea do not have a lipopolysaccharide. Instead they possess the S-layer (surface layer) as a component of the cell envelope [PMID 11742749, 1938891]. The S-layer is composed of a single layer of identical proteins or glycoproteins that form a two-dimensional, monomolecular crystalline array [PMID 7934867]. Structurally, S-layer glycoproteins from Gram-positive bacteria resemble the O-antigens of Gram-negative organisms, and often contain similar modified sugar building blocks [PMID 11741945].

About This Pathway

UDP-N-acetyl-α-D-mannosamine is synthesized by C-2 epimerisation of UDP-N-acetyl-α-D-glucosamine (catalyzed by EC 5.1.3.14), and UDP-N-acetyl-α-D-mannosaminuronate is synthesized by dehydrogenation of UDP-N-acetyl-α-D-mannosamine, catalyzed by EC 1.1.1.336.

The pathway was first established as part of the synthesis of the enterobacterial common antigen (ECA), which contains the modified sugar N-acetyl-alpha-D-mannosaminouronate (see enterobacterial common antigen biosynthesis), but the genes were subsequently identified in the polysaccharide biosynthesis gene clusters of other bacteria, such as the Vi cluster of ORG-6239 and the capsule biosynthesis cluster of Staphylococcus aureus, in which N-acetyl-alpha-D-mannosaminouronate participates in the O-antigen and the capsule glycoprotein, respectively..

Originally named wecB and wecC, the recommended name for these genes is now mnaA and mnaB [PMID 14670712].

The structure of MnmA has been described, and reveals a surprising structural homology with glycogen phosphorylase [PMID 11106477]. The MnaB protein from Staphylococcus aureus (known as Cap5O) has been biochemically characterized [PMID 11159986].

Steps:
1. UDP-N-acetyl-α-D-mannosamine + 2 NAD+ + H2O => UDP-N-acetyl-α-D-mannosaminuronate + 2 NADH + 3 H+ (EC 1.1.1.336; UDPMANNACADEHYDROG-RXN)
   enzyme: UDP-N-acetyl-D-mannosamine dehydrogenase, encoded by wecC (b3787); activated by K+, ammonium; Km NAD+ 210 µM, UDP-N-acetyl-α-D-mannosamine 380 µM; evidence: experimental, PMID 2166030, 381306. Note: The enzyme was partially purified from E. coli O14 K7 H- [PMID 381306].  The enzymatic activity requires the presence of sulfhydryl reagents. N-acetylglucosamine-1-P, K+ and NH4+ activated the dehydrogenase at low UDP-ManNAc concentrations [PMID 381306].

Genes (1): wecC
